A lipid-related gene of Homo sapiens (LIPID MAPS Proteome Database).

EC Number: 1.-.-.-
Summary: This gene encodes a member of the aldo/keto reductase superfamily, which consists of more than 40 known enzymes and proteins. These enzymes catalyze the conversion of aldehydes and ketones to their corresponding alcohols using NADH and/or NADPH as cofactors. The enzymes display overlapping but distinct substrate specificity. This enzyme binds bile acid with high affinity, and shows minimal 3-alpha-hydroxysteroid dehydrogenase activity. This gene shares high sequence identity with three other gene members and is clustered with those three genes at chromosome 10p15-p14. Three transcript variants encoding two different isoforms have been found for this gene. [provided by RefSeq, Dec 2011]
Biophysicochemical Properties: Kinetic parameters: KM=260 uM for (s)-tetralol ; KM=520 uM for (s)-indan-1-ol ; KM=5000 uM for benzene dihydrodiol ; KM=1 uM for 5-beta-pregnane-3-alpha,20-alpha-diol ; KM=208 uM for 9-alpha,11-beta-PGF2 ; KM=0.3 uM for 5-beta-androstane-3,17-dione ; KM=79 uM for PGD2 ;
Catalytic Activity: A 3-alpha-hydroxysteroid + NAD(P)(+) = a 3- oxosteroid + NAD(P)H.
Catalytic Activity: Trans-1,2-dihydrobenzene-1,2-diol + NADP(+) = catechol + NADPH.
Disease: 46,XY sex reversal 8 (SRXY8) [MIM
Enzyme Regulation: Inhibited by hexestrol with an IC(50) of 2.8 uM, 1,10-phenanthroline with an IC(50) of 2100 uM, 1,7- phenanthroline with an IC(50) of 1500 uM, flufenamic acid with an IC(50) of 0.9 uM, indomethacin with an IC(50) of 75 uM, ibuprofen with an IC(50) of 6.9 uM, lithocholic acid with an IC(50) of 0.07 uM, ursodeoxycholic acid with an IC(50) of 0.08 uM and chenodeoxycholic acid with an IC(50) of 0.13 uM.
Function: Works in concert with the 5-alpha/5-beta-steroid reductases to convert steroid hormones into the 3-alpha/5-alpha and 3-alpha/5-beta-tetrahydrosteroids. Catalyzes the inactivation of the most potent androgen 5-alpha-dihydrotestosterone (5-alpha- DHT) to 5-alpha-androstane-3-alpha,17-beta-diol (3-alpha-diol). Has a high bile-binding ability. {ECO
Similarity: Belongs to the aldo/keto reductase family.
Subcellular Location: Cytoplasm .
Tissue Specificity: Expressed in fetal testes. Expressed in fetal and adult adrenal glands.
KEGG pathways: Chemical carcinogenesis; Steroid hormone biosynthesis
Reactome pathways: Synthesis of bile acids and bile salts via 27-hydroxycholesterol
GO function: alditol:NADP+ 1-oxidoreductase activity (IDA); bile acid binding (IDA); carboxylic acid binding (IDA); ketosteroid monooxygenase activity (IDA); oxidoreductase activity, acting on NAD(P)H, quinone or similar compound as acceptor (IDA); phenanthrene 9,10-monooxygenase activity (IDA); prostaglandin F receptor activity (IDA); trans-1,2-dihydrobenzene-1,2-diol dehydrogenase activity (IDA)
GO process: G-protein coupled receptor signaling pathway (IDA); cellular response to jasmonic acid stimulus (IDA); daunorubicin metabolic process (IMP); digestion (IDA); doxorubicin metabolic process (IMP); epithelial cell differentiation (IEP); oxidation-reduction process (IDA); positive regulation of cell proliferation (IDA); positive regulation of protein kinase B signaling (IDA); progesterone metabolic process (IDA); prostaglandin metabolic process (IDA); response to prostaglandin (IDA); steroid metabolic process (IDA)
GO component: cytoplasm (IEA)
Domains: Aldo/keto reductase; Aldo/keto reductase subgroup; Aldo/keto reductase, conserved site; NADP-dependent oxidoreductase domain

Together, these records describe AKR1C2, aldo-keto reductase family 1, member C2 (Homo sapiens).